MIR4507 (Homo sapiens): relations recorded in Comparative Toxicogenomics Database

MIR4507 is affected by decabromodiphenyl ether [PMID 34166751]; paracetamol [PMID 28545106]; sodium arsenite [PMID 29207610].